Btnl1 (MGI:MGI:1932027)
Organism: Mus musculus
Type: Gene Ontology causal activity model

Other statements:
- Btnl1 (located in cell surface (part of enterocyte; part of small intestine)) [PMID 21368163]